3alpha-hydroxybile acid CoA 3-dehydrogenase
Rhea reaction RHEA:55380

Enzyme classification: EC 1.1.1.395, 3alpha-hydroxybile acid CoA 3-dehydrogenase
Equation: a 3alpha-hydroxy bile acid CoA + NAD(+) = a 3-oxo bile acid CoA + NADH + H(+)
Participants:
- a 3alpha-hydroxy bile acid CoA [3α-hydroxy bile acid CoA thioester(4−)]: CHEBI:138842; formula C45H70N7O18P3S, charge -4; SMILES C[C@H](CCC(=O)SCCNC(=O)CCNC(=O)[C@H](O)C(C)(C)COP(=O)([O-])OP(=O)([O-])OC[C@H]1O[C@@H](n2cnc3c(N)ncnc32)[C@H](O)[C@@H]1OP(=O)([O-])[O-])[C@H]1CCC2C3CCC4C[C@H](O)CC[C@]4(C)C3CC[C@@]21C
- NAD(+) [NAD(1−)]: CHEBI:57540; formula C21H26N7O14P2, charge -1; SMILES NC(=O)c1ccc[n+]([C@@H]2O[C@H](COP(=O)([O-])OP(=O)([O-])OC[C@H]3O[C@@H](n4cnc5c(N)ncnc54)[C@H](O)[C@@H]3O)[C@@H](O)[C@H]2O)c1
- a 3-oxo bile acid CoA [3-oxo bile acid CoA thioester(4−)]: CHEBI:138843; formula C45H68N7O18P3S, charge -4; SMILES C[C@H](CCC(=O)SCCNC(=O)CCNC(=O)[C@H](O)C(C)(C)COP(=O)([O-])OP(=O)([O-])OC[C@H]1O[C@@H](n2cnc3c(N)ncnc32)[C@H](O)[C@@H]1OP(=O)([O-])[O-])[C@H]1CCC2C3CCC4CC(=O)CC[C@]4(C)C3CC[C@@]21C
- NADH [NADH(2−)]: CHEBI:57945; formula C21H27N7O14P2, charge -2; SMILES NC(=O)C1=CN([C@@H]2O[C@H](COP(=O)([O-])OP(=O)([O-])OC[C@H]3O[C@@H](n4cnc5c(N)ncnc54)[C@H](O)[C@@H]3O)[C@@H](O)[C@H]2O)C=CC1
- H(+) [hydron]: CHEBI:15378; formula H, charge 1; SMILES [H+]
Reaction SMILES (left to right): [H][C@]1([C@]([H])(C)CCC(=O)SCCNC(=O)CCNC(=O)[C@H](O)C(C)(C)COP(=O)([O-])OP(=O)([O-])OC[C@H]2O[C@@H](N3C=NC4=C3N=CN=C4N)[C@H](O)[C@@H]2OP(=O)([O-])[O-])CCC2C3CCC4C[C@H](O)CC[C@]4(C)C3CC[C@@]21C.NC(=O)C1=CC=C[N+]([C@@H]2O[C@H](COP(=O)([O-])OP(=O)([O-])OC[C@H]3O[C@@H](N4C=NC5=C4N=CN=C5N)[C@H](O)[C@@H]3O)[C@@H](O)[C@H]2O)=C1>>[H][C@]1([C@]([H])(C)CCC(=O)SCCNC(=O)CCNC(=O)[C@H](O)C(C)(C)COP(=O)([O-])OP(=O)([O-])OC[C@H]2O[C@@H](N3C=NC4=C3N=CN=C4N)[C@H](O)[C@@H]2OP(=O)([O-])[O-])CCC2C3CCC4CC(=O)CC[C@]4(C)C3CC[C@@]21C.NC(=O)C1=CN([C@@H]2O[C@H](COP(=O)([O-])OP(=O)([O-])OC[C@H]3O[C@@H](N4C=NC5=C4N=CN=C5N)[C@H](O)[C@@H]3O)[C@@H](O)[C@H]2O)C=CC1.[H+]
Status: approved, chemically balanced.
Gene Ontology function: GO:0033792 3alpha-hydroxy bile acid-CoA-ester 3-dehydrogenase activity
Cross-references: MetaCyc RXN-17408
General form of 4 reaction(s):
- chenodeoxycholoyl-CoA + NAD(+) = 7alpha-hydroxy-3-oxochol-24-oyl-CoA + NADH + H(+) (RHEA:52584)
- choloyl-CoA + NAD(+) = 7alpha,12alpha-dihydroxy-3-oxochol-24-oyl-CoA + NADH + H(+) (RHEA:52588)
- deoxycholoyl-CoA + NAD(+) = 12alpha-hydroxy-3-oxocholan-24-oyl-CoA + NADH + H(+) (RHEA:52592)
- lithocholoyl-CoA + NAD(+) = 3-oxocholan-24-oyl-CoA + NADH + H(+) (RHEA:52596)

Enzymes curated in Swiss-Prot (2 proteins, 1 organisms):
- Clostridium scindens (strain JCM 10418 / VPI 12708): baiA1, 3alpha-hydroxy bile acid-CoA-ester 3-dehydrogenase 1/3 (P07914; experimental; PMID:23836456); baiA2, 3alpha-hydroxy bile acid-CoA-ester 3-dehydrogenase 2 (P19337; experimental; PMID:23836456)

Literature: PMID:23836456, PMID:7766153
